EC 1.14.99.54: lytic cellulose monooxygenase (C1-hydroxylating) (BRENDA) (part 1 of 3)
Reaction: [(1->4)-beta-D-glucosyl]n+m + reduced acceptor + O2 = [(1->4)-beta-D-glucosyl]m-1-(1->4)-D-glucono-1,5-lactone + [(1->4)-beta-D-glucosyl]n + acceptor + H2O
Class: Oxidoreductases > Acting on paired donors, with incorporation or reduction of molecular oxygen > Miscellaneous
Synonyms: AA13, AA14A, AA14B, AA9, AA9 LPMO, AA9A, AO090701000246, CBP21, Cel61a, cel61b, Cel7A, CelS2, chitin-binding domain 3 protein, endoglucanase II, endoglucanase IV, FG02202.1, GbpA, Gh61 isozyme a, gh61-4, gh61-5, GH61D, gh61e, GH61H, LPMO, LPMO-02916, LPMO10A, LPMO10B, LPMO10C, LPMO9A, LPMO9B, LPMO9C, LPMO9D, LPMO9E, LPMO9f, Lpmo9H, lytic polysaccharide monooxygenase, Micau_1630, NCU01050, NCU07898, PaGH61A, PaGH61B, PMO, PMO-2, PMO-3, PODANS_2_6530, PODANS_7_3160, polysaccharide monoxygenase, PsLPMOA, PsLPMOB, Pte6, SCO0643, SCO1188, Tfu_1268, Tfu_1665
BRENDA pathways: cellulose degradation

Protein in Neurospora crassa: gh61-3 (Q7SHI8) [Borisova 2015]; gh61-4 (Q1K8B6), gh61-5 (Q7RWN7), NCU07898 (Q7SA19) (gh61-4 (Q1K8B6): isoform endoglucanase II; gh61-5 (Q7RWN7): isoform endoglucanase II; NCU07898 (Q7SA19): isoform endoglucanase IV) [Phillips 2011]; gh61-4 (Q1K8B6) [ODell 2017]; gh61-4 (Q1K8B6), NCU07898 (Q7SA19) [Book 2014, Li 2012]; gh61-6 (Q1K4Q1) [Eibinger 2014]; studied in [Breslmayr 2018, Haske-Cornelius 2017, Kracher 2018, Eibinger 2017]
Substrates and products in Neurospora crassa: xyloglucan + ascorbate + O2 -> ? [Borisova 2015]; [(1->4)-beta-D-xylosyl]6-(1->4)-beta-D-glucose + ascorbate + O2 -> ? [Borisova 2015]; mechanism may follow one electron reduction of PMO-Cu(II) to PMO-Cu(I) by the cellobiose dehydrogenase heme domain followed by oxygen binding and internal electron transfer to form a copper superoxo intermediate. Hydrogen atom abstraction by the copper superoxo at the 1-position of an internal carbohydrate then takes place, generating a copper hydroperoxo intermediate and a substrate radical. The second electron from cellobiose dehydrogenase then facilitates O-O bond cleavage releasing water and generating a copper oxo radical that couples with the substrate radical, thereby hydroxylating the polysaccharide. The additional oxygen atom destabilizes the glycosidic bond leading to elimination of the adjacent glucan and formation of a sugar lactone or ketoaldose [Phillips 2011]; mechanism may follow one electron reduction of PMO-Cu(II) to PMO-Cu(I) by the cellobiose dehydrogenase heme domain followed by oxygen binding and internal electron transfer to form a copper superoxo intermediate. Hydrogen atom abstraction by the copper superoxo at the 4-position of an internal carbohydrate then takes place, generating a copper hydroperoxo intermediate and a substrate radical. The second electron from cellobiose dehydrogenase then facilitates O-O bond cleavage releasing water and generating a copper oxo radical that couples with the substrate radical, thereby hydroxylating the polysaccharide. The additional oxygen atom destabilizes the glycosidic bond leading to elimination of the adjacent glucan and formation of a sugar lactone or ketoaldose [Phillips 2011]; phosphoric acid swollen cellulose + AH2 + O2 -> ? + dehydroascorbate + H2O (product: in presence of cellobiose dehydrogenase, products include doubly oxidized cellodextrin) [Phillips 2011]; avicel + ascorbate + O2 -> ? + dehydroascorbate + H2O [Eibinger 2014]; cellulose + ascorbate + O2 -> C1-oxidized cellooligosaccharides + dehydroascorbate + H2O [Eibinger 2014]; 2,6-dimethoxyphenol + 2 H2O2 -> coerulignone + 2 H2O [Breslmayr 2018]; cellulose acetate + ? + O2 lytic polysaccharide monooxygenase is able to cleave cellulose acetates with a degree of acetylation of up to 1.4. Preferentially, fragments with a low degree of acetylation are released; products: ? + H2O [Haske-Cornelius 2017]; cellulose + ascorbic acid + O2 -> ? + dehydroascorbic acid + H2O [Kracher 2018]
Substrates and products in Neurospora crassa: soluble beta-glucan + ascorbic acid + O2 -> ? + dehydroascorbic acid + H2O [Kracher 2018]; cellulose + reduced acceptor + O2 -> ? + oxidized acceptor + H2O [Eibinger 2017]
Metals and ions in Neurospora crassa: Cu2+ (The copper ion lies in the center of a flat surface that interacts with the substrate. The equatorial plane includes the protein's N-terminal Ndelta of His-1 and the Nepsilon of His-83) [Borisova 2015]; Cu2+ (1 mol of copper per mol of proein) [Phillips 2011]; Cu2+ (1 mol of copper per mol of protein) [Phillips 2011]; Cu2+ (CuII oxidation state) [ODell 2017]; Cu2+ (the reduction of the mononuclear active-site copper by ascorbic acid increases the affinity and the maximum binding capacity of LPMO for cellulose) [Kracher 2018]
Activators (+) in Neurospora crassa: Cu2+ (the copper ion lies in an octahedral environment exhibiting Jahn-Teller distortion) [Li 2012]
Function in Neurospora crassa: physiological function (cellobiose dehydrogenase enhances cellulose degradation by coupling the oxidation of cellobiose to the reductive activation of copper-dependent polysaccharide monooxygenase that catalyzes the insertion of oxygen into C-H bonds adjacent to the glycosidic linkage) [Phillips 2011]; physiological function (enzyme introduces carboxyl groups primarily in surface-exposed crystalline areas of the cellulosic substrate. Cellulose nano-fibrils exposed on the surface are degraded into shorter and thinner insoluble fragments. Prior action of LPMO enables cellulases to attack otherwise highly resistant crystalline substrate areas and promotes an overall faster and more complete surface degradation) [Eibinger 2014]; metabolism (substrates cellulose and xyloglucan show a stabilizing effect on the apparent transition midpoint temperature of the reduced, catalytically active enzyme. Oxidative auto-inactivation and destabilization are observed in the absence of a suitable substrate) [Kracher 2018]; physiological function (isoforms LPMO9C and LPMO9F bind to nanocrystalline cellulose with high preference for the very same substrate surfaces that are also used by Hypocrea jecorina processive cellulase CBH I to move along during hydrolytic cellulose degradation. The bound LPMOs are immobile during their adsorbed residence time on cellulose. Treatment with LPMO results in fibrillation of crystalline cellulose, enhances the cellulase adsorption more than 2fold and increases enzyme turnover on the cellulose surface, boosting the hydrolytic conversion) [Eibinger 2017]
Thermal stability in Neurospora crassa: 35 °C (midpoint transition temperature, pH 4.0, citrate buffer, oxidized enzyme) [Kracher 2018]; 44 °C (midpoint transition temperature, pH 4.0, acetate buffer, oxidized enzyme) [Kracher 2018]; 48.8 °C (midpoint transition temperature, pH 6.0, phosphate buffer, presence of ascorbic acid) [Kracher 2018]; 53 °C (midpoint transition temperature, pH 6.0, phosphate buffer, presence of EDTA) [Kracher 2018]; 61.5 °C (midpoint transition temperature, pH 6.0, phosphate buffer, oxidized enzyme) [Kracher 2018]
Crystal structure in Neurospora crassa: to 1.2 A resolution, P21 space group with two protein molecules with non-crystallographic symmetry per asymmetric unit. Role for a conserved histidine in promoting oxygen activation [ODell 2017]; comparative analysis of sequences, solved structures, and homology models from AA9 and AA10 LPMO families.The two LPMO families are highly conserved, structurally they have minimal sequence similarity outside the active site residues [Book 2014]; comparison of isoforms PMO-2 and PMO-3 at 1.1 and 1.37 resolution, respectively. In the structures, dioxygen species are found in the active sites. The enzyme substrate-binding surfaces contain highly varied aromatic amino acid and glycosylation positions [Li 2012]; single-molecule study by atomic force microscopy [Eibinger 2017]
Cloning in Neurospora crassa: expression in Pichia pastoris [Eibinger 2014, Kracher 2018]
Application in Neurospora crassa: analysis (assay based on adsorption of the fluorescent dye SYTO-62, adapted to identify and localize LPMO-catalyzed formation of carboxyl groups on a cellulose surface model substrate which provides amorphous and crystalline regions alternating on a nano-flat cellulose surface) [Eibinger 2014]; analysis (a fast, robust, and sensitive spectrophotometric activity assay based on a peroxidase activity of LPMO, using 2,6-dimethoxyphenol and H2O2. The high molar absorption coefficient of the formed Product coerulignone displays a high molar absorption coefficinet that makes the assay sensitive and allows reliable activity measurements of LPMO in concentrations of approx. 0.5-50 mg/l) [Breslmayr 2018]; degradation lytic polysaccharide monooxygenase is able to cleave cellulose acetates with a degree of acetylation of up to 1.4 [Haske-Cornelius 2017]
Names used in Neurospora crassa: endoglucanase II [Phillips 2011]; endoglucanase IV [Phillips 2011]; gh61-4 [Phillips 2011, Book 2014]; gh61-5 [Phillips 2011]; NCU07898 [Phillips 2011]; PMO [Phillips 2011]; polysaccharide monoxygenase [Phillips 2011]; AA9 LPMO (CAZY auxilliary activity family 9) [ODell 2017]; NCU01050 [ODell 2017]; AA9 (CAZY auxilliary activity family 9) [Book 2014]; PMO-2 [Book 2014, Li 2012]; PMO-3 [Book 2014, Li 2012]; LPMO9C [Breslmayr 2018, Haske-Cornelius 2017, Kracher 2018, Eibinger 2017]; LPMO-02916 [Haske-Cornelius 2017]; LPMO9f [Eibinger 2017]

Protein in Thermothelomyces thermophilus: LPMO9A (A0A0H4K9X4) (Thielavia heterothallica) [Frommhagen 2015a]; LPMO9A (A0A0H4K9X4) [Frommhagen 2015b, Gusakov 2017]; LPMO9A (A0A0H4K9X4), LPMO9B (A0A1C9CXI1) [Frommhagen 2016]; LPMO9B (A0A1C9CXI1) [Frommhagen 2018]
Reaction and mechanism in Thermothelomyces thermophilus: [(1->4)-beta-D-glucosyl]n+m + reduced acceptor + O2 = [(1->4)-beta-D-glucosyl]m-1-(1->4)-D-glucono-1,5-lactone + [(1->4)-beta-D-glucosyl]n + acceptor + H2O ((1) the D-glucono-1,5-lactone at the reducing end of the cellulose chain quickly hydrolyzes spontaneuosly to the aldonic acid) [Frommhagen 2015a]
Natural substrates and products in Thermothelomyces thermophilus: The enzyme also oxidizes wheat arabinoxylan, birchwood glucuronoxylan and oat spelt xylan if assayed in the presence of amorphous cellulose. The enzyme uses cellulose to bind while oxidizing neighboring xylan chains. No activity is observed with wheat arabinoxylan, birchwood glucuronoxylan and oat spelt xylan alone [Frommhagen 2015a]; [(1->4)-beta-D-glucosyl]n+m + AH2 + O2 -> [(1->4)-beta-D-glucosyl]m-1-(1->4)-D-glucono-1,5-lactone + [(1->4)-beta-D-glucosyl]n + A + H2O [Frommhagen 2015a]
Substrates and products in Thermothelomyces thermophilus: cellulose + ascorbate + O2 -> C1/C4-oxidized cellooligosaccharides + cellooligosaccharides + dehydroascorbate + H2O (substrate regenerated amorphous cellulose; product: enzyme cleaves beta-(1->4)-glucosyl bonds in cellulose under formation of oxidized gluco-oligosaccharides. Both C1 and C4 oxidized gluco-oligosaccharides and non-oxidized gluco-oligosaccharides are formed) [Frommhagen 2015b]; xylan + dopamine + O2 -> C1/C4-oxidized xylooligosaccharides + 4-(2-aminoethyl)cyclohexa-3,5-diene-1,2-dione + H2O (product: enzyme cleaves beta-(1->4)-xylosyl bonds in xylan under formation of oxidized xylo-oligosaccharides) [Frommhagen 2015b]; beta-(1->3,1->4)-glucan + acceptor + O2 -> C1/C4-oxidized oxidized glucan oligosaccharides + reduced acceptor + H2O [Frommhagen 2016]; cellulose + ascorbate + O2 -> C1-oxidized cellooligosaccharides + cellooligosaccharides + dehydroascorbate + H2O (substrate is regenerated amorphous cellulose; product: release of C1-oxidized and non-oxidized glucooligosaccharides) [Frommhagen 2016]; cellulose + ascorbate + O2 -> C1/C4-oxidized cellooligosaccharides + dehydroascorbate + H2O [Frommhagen 2016]; cellulose + oxidized dopamine + O2 -> C1-oxidized gluco-oligosaccharides + glucooligosaccharides + dopamine + H2O (product: dopamine shows 46% of the activity with ascorbate) [Frommhagen 2016]; for isoforms LPMO9A, LPMO9B and LPMO9C, ascorbic acid is one of the best electron donors. Besides ascorbic acid, compounds bearing a 1,2-benzenediol moiety such as 3-methylcatechol, 3,4-dihydroxyphenylalanine, or a 1,2,3-benzenetriol moiety such as gallic acid, epigallocatechin-gallate give the highest formation of oxidized and non-oxidized gluco-oligosaccharides. Sinapic acid actes as donor. No electron donor: quercetin or taxifolin, and tannic acid [Frommhagen 2016]; no substrate: beta-(1->3, 1->4)-glucan. For isoforms LPMO9A, LPMO9B and LPMO9C, ascorbic acid is one of the best electron donors. Besides ascorbic acid, compounds bearing a 1,2-benzenediol moiety such as 3-methylcatechol, 3,4-dihydroxyphenylalanine, or a 1,2,3-benzenetriol moiety such as gallic acid, epigallocatechin-gallate give the highest formation of oxidized and non-oxidized gluco-oligosaccharides. Sinapic acid actes as donor. No electron donor: quercetin or taxifolin, and tannic acid [Frommhagen 2016]; xylan + dopamine + O2 -> C1/C4-oxidized oxidized xylo-oligosaccharides + 4-(2-aminoethyl)cyclohexa-3,5-diene-1,2-dione + H2O (product: 93% of the activiy with ascorbate) [Frommhagen 2016]
Substrates and products in Thermothelomyces thermophilus: xyloglucan + acceptor + O2 -> C1/C4-oxidized oxidized oligosaccharides + reduced acceptor + H2O [Frommhagen 2016]; regenerated amorphous cellulose + 3-methylcatechol + O2 -> 3-methyl-o-benzoquinone + H2O [Frommhagen 2018]; regenerated amorphous cellulose + ascorbic acid + O2 -> dehydroascorbic acid + H2O [Frommhagen 2018]; cellulose + ascorbic acid + O2 -> ? + dehydroascorbate + H2O [Gusakov 2017]
Metals and ions in Thermothelomyces thermophilus: Cu2+ [Frommhagen 2016]
kcat in Thermothelomyces thermophilus: 0.021 s-1 for cellulose (pH 5.0, 37°C) [Gusakov 2017]
Function in Thermothelomyces thermophilus: physiological function (LPMO9A shows a strong synergistic effect with endoglucanase I with a 16fold higher release of detected oligosaccharides, compared to the oligosaccharides release of LPMO9A and endoglucanase I alone) [Frommhagen 2015b]
Post-translational modification in Thermothelomyces thermophilus: methylation (the enzyme contains an N-methylated histidine at the N-terminus) [Frommhagen 2015a]
Subunits in Thermothelomyces thermophilus: x * 23000, SDS-PAGE, x * 22755, calculated, x * 22765, mass specrometry [Frommhagen 2015b]; x * 30633, calculated [Frommhagen 2016]
Molecular weight in Thermothelomyces thermophilus: 22770 Da (mass spectrometry) [Frommhagen 2015a]; 23000 Da (SDS-PAGE) [Frommhagen 2015a]; 23000 Da [Frommhagen 2015b]; 32000 Da [Frommhagen 2016]
pH optimum in Thermothelomyces thermophilus: 5 (assay at) [Frommhagen 2018]
Temperature optimum in Thermothelomyces thermophilus: 50 °C (assay temperature) [Frommhagen 2015a]; 37 °C (assay at) [Frommhagen 2018]; 40 °C (optimum in presence of ascorbic acid) [Frommhagen 2018]; 50-60 °C (optimum in presence of 3-methylcatechol) [Frommhagen 2018]
pH stability in Thermothelomyces thermophilus: 6 (inactivation within the first 6 h at pH values above 6) [Frommhagen 2018]
Crystal structure in Thermothelomyces thermophilus: modeling of structure. The divalent metal ion in the active site is coordinated by the three amino acids, His1, His68 and Tyr153. LPMO9A comprises two disulfide bridges, Cys126-Cys208 and Cys38-Cys156 [Frommhagen 2015b]; comparison of isoforms LPMO9A, LPMO9B and LPMO9C. LPMO9B contains distal from the coordinated copper sphere an additional loop (Gly115-Asn121), which is not present in LPMO9A and LPMO9C. The copper ion in LPMO9A, LPMO9B and LPMO9C is coordinated by His1-His68-Tyr153, His1-His79-Tyr170 and His1-His84-Tyr166, respectively. All three LPMOs share two putative disulfide bridges [Frommhagen 2016]
Cloning in Thermothelomyces thermophilus: expressed and produced in a protease/(hemi-) cellulase-free Myceliophthora thermophila C1 strain [Frommhagen 2015a]; expression in protease-free Thielavia heterothallica [Frommhagen 2015b]
Application in Thermothelomyces thermophilus: analysis (development of a beta-glucosidase-assisted method to quantify the release of C1-oxidized glucooligosaccharides from cellulose) [Frommhagen 2018]; analysis (feeding the dissolved reagents into the reaction system during measurements with obtaining a simultaneous response in the oxygen consumption rate allows in situ monitoring the LPMO inhibition and activation by EDTA and Cu2+ ions as well as studying other effects on the enzymatic reaction) [Gusakov 2017]
Names used in Thermothelomyces thermophilus: LPMO (ambiguous) [Frommhagen 2015a]; LPMO9A [Frommhagen 2015a, Frommhagen 2015b, Frommhagen 2016, Gusakov 2017]; lytic polysaccharide monooxygenase (ambiguous) [Frommhagen 2015a]; LPMO9B [Frommhagen 2016, Frommhagen 2018]

Protein in Streptomyces coelicolor: V5N5H9 [Selig 2015]; SCO0643 (Q9RJC1), celS2 (Q9RJY2) [Forsberg 2014]; celS2 (Q9RJY2) [Tanghe 2017a, Courtade 2017a, Tanghe 2017b]; SCO0643 (Q9RJC1) [Forsberg 2018]
Substrates and products in Streptomyces coelicolor: avicel + ascorbate + O2 -> C1-oxidized cellooligosaccharides + dehydroascorbate + H2O [Forsberg 2014]; avicel + ascorbate + O2 -> C4-oxidized cellooligosaccharides + C1/C4-oxidized cellooligosaccharides + dehydroascorbate + H2O [Forsberg 2014]; beta-chitin + ascorbate + O2 -> C4-oxidized oligosaccharides + C1/C4-oxidized oligosaccharides + dehydroascorbate + H2O (substrate squid pen beta-chitin, reaction of EC 1.14.99.53; product: in addition, considerable amounts of partially deacetylated oligomers are produced) [Forsberg 2014]; isoform CelS2 produces C1-oxidized cellooligosaccharides only [Forsberg 2014]; phosphoric acid swollen cellulose + ascorbate + O2 -> C1-oxidized cellooligosaccharides + dehydroascorbate + H2O [Forsberg 2014]; phosphoric acid swollen cellulose + ascorbate + O2 -> oxidized cellooligosaccharides + dehydroascorbate + H2O [Forsberg 2014]; chitin + ascorbic acid + O2 -> ? + dehydroascorbate + H2O [Forsberg 2018]; phosphoric acid swollen cellulase + ascorbic acid + O2 -> ? + dehydroascorbate + H2O [Forsberg 2018]; phosphoric acid swollen cellulose + ascorbic acid + O2 -> cellobionic acid + ? + dehydroascorbate + H2O [Tanghe 2017b]
Metals and ions in Streptomyces coelicolor: Cu2+ (the copper site is highly similar to that of the C1/C4 cellulose-oxidizing LPMO9A from Thermoascus aurantiacus and exhibits an octahedral coordination geometry with Jahn-Teller distortion. Dissociation constant is 12 nM) [Forsberg 2014]; Cu2+ (the copper site of CelS2 is similar to that of chitin-active LPMO10s. Dissociation constant is 31 nM) [Forsberg 2014]; Cu2+ [Forsberg 2018]
Post-translational modification in Streptomyces coelicolor: when the three disulfide bridges of the protein are broken, irreversible unfolding occurs and no residual activity can be detected after a heat treatment at 80°C [Tanghe 2017a]
Variants in Streptomyces coelicolor: A143C/P183C/S73C/A115C (introduction of two additional disulfide bridges, mutant displays a 12°C increase in melting temperature and is able to retain 60% of its activity after heat treatment) [Tanghe 2017a]; introduction of additional disulfide bridges. Four out of 16 variants display an improvement in melting temperature, ranging from 2°C to 9°C [Tanghe 2017a]; S73C/A115C (introduction of an additional disulfide bridge, mutant displays a 9°C increase in melting temperature) [Tanghe 2017a]; isotopical labeling of the apo-form of the 21.4 kDa catalytic domain and the 10.7 kDa carbohydrate binding domain of LPMO10C and recombinant expression in Escherichia coli and assignment of the backbone of full-length LPMO10C [Courtade 2017a]; A148G (mutation leads to loss of C4 oxidation, i.e to the activity of EC 1.14.99.54) [Forsberg 2018]; A148S (mutation leads to loss of C4 oxidation, i.e to the activity of EC 1.14.99.54) [Forsberg 2018]; W88Y/N91F (mutation leads to loss of C4 oxidation, i.e to the activity of EC 1.14.99.54) [Forsberg 2018]; A143C/P183C/S73C/A115C (introduction of addtitional disulfide bridges A143C-P183C and S73C-A115C, increase in melting temperature by 12 degrees) [Tanghe 2017b]
Thermal stability in Streptomyces coelicolor: 51 °C (melting temperature, wild-type) [Tanghe 2017a, Tanghe 2017b]; 60 °C (melting temperature, mutant S73C/A115C) [Tanghe 2017a]; 63 °C (melting temperature, mutant A143C/P183C/S73C/A115C) [Tanghe 2017a, Tanghe 2017b]; 80 °C (2 h, 34% residual activity. When the three disulfide bridges of the protein are broken, irreversible unfolding occurs and no residual activity can be detected after a similar heat treatment) [Tanghe 2017a]; 80 °C (2 h, 34% residual activity for wild-type) [Tanghe 2017b]
Crystal structure in Streptomyces coelicolor: to 1.3 A resolution [Forsberg 2014]; structure of the catalytic domain, residues 37-230, to 1.08 A resolution. The active site in is formed by residues His-37 and His-144 that coordinate the copper atom in a T-shaped geometry [Forsberg 2018]
Cloning in Streptomyces coelicolor: expression in Escherichia coli [Selig 2015, Courtade 2017a]
Application in Streptomyces coelicolor: degradation (treatment with CelS2 reduces nonproductive binding of cellobiohydrolase onto cellulose surface) [Selig 2015]
Names used in Streptomyces coelicolor: CelS2 [Selig 2015, Forsberg 2014]; LPMO10C [Selig 2015, Tanghe 2017a, Courtade 2017a, Tanghe 2017b]; LPMO10B [Forsberg 2014, Forsberg 2018]; SCO0643 [Forsberg 2014, Forsberg 2018]; SCO1188 [Forsberg 2014, Tanghe 2017a, Courtade 2017a]

Protein in Trichoderma reesei: studied in [Book 2014]; cel61a (O14405) [Pierce 2017a, Song 2018, Gusakov 2017]; cel7a (G0RVK1) [Vermaas 2015]; cel61a (O14405) (cf. EC 3.2.1.4) [Pierce 2017b, Pierce 2017c]; LPMO9A (G0R6T8) [Hansson 2017]
Substrates and products in Trichoderma reesei: cellulose + ascorbate + O2 -> C1/C4-oxidized cellooligosaccharides + dehydroascorbate + H2O (product: enzyme oxidizes cellulose at both the C1 and C4 positions) [Pierce 2017a]; no substrates: galactan, cellopentaose, or cellohexaose with or without the addition of ascorbic acid. Poor substrate: Avicel [Pierce 2017a]; NaOH-treated soy spent flake + ascorbate + O2 -> C1/C4-oxidized cellooligosaccharides + dehydroascorbate + H2O (product: native soy spentflake is not a substrate) [Pierce 2017a]; phosphoric acid swollen cellulose + ascorbate + O2 -> C1/C4-oxidized cellooligosaccharides + dehydroascorbate + H2O (product: enzyme oxidizes cellulose at both the C1 and C4 positions) [Pierce 2017a]; bacterial microcrystalline cellulose + ascorbic acid + O2 -> ? + dehydroascorbic acid + H2O (individual AA9A molecules exhibit intermittent random movement along, across, and penetrating into the ribbon-like microfibril structure of bacterial microcrystalline cellulose, concomitant with the release of a small amount of oxidized sugars and the splitting of large cellulose ribbons into fibrils with smaller diameters) [Song 2018]; NaOH pretreated soy spent flakes + ascorbic acid + O2 -> ? + dehydroascorbic acid + H2O [Pierce 2017b, Pierce 2017c]; phosphoric acid swollen cellulose + ascorbic acid + O2 -> ? + dehydroascorbic acid + H2O [Pierce 2017b, Pierce 2017c, Hansson 2017]; cellulose + ascorbic acid + O2 -> ? + dehydroascorbate + H2O [Gusakov 2017]; no substrates: galactan, cellopentaose, or cellohexaose; products: (not stated) [Pierce 2017c]
Metals and ions in Trichoderma reesei: Cu2+ (Cu(II) saturation of enzyme prior to assay) [Pierce 2017a]; Cu2+ enzyme is Cu(II) saturated with a 3fold molar excess of Cu(II)SO4 prior to assay [Pierce 2017c]; Cu2+ (the oxidized catalytic center contains a Cu(II) coordinated by two His ligands, one of which has a His-brace in which the His-1 terminal amine group also coordinates to a copper. The final equatorial position of the Cu(II) is occupied by a water-derived ligand) [Hansson 2017]
kcat in Trichoderma reesei: 0.021 s-1 for cellulose (pH 5.0, 37°C) [Gusakov 2017]
Function in Trichoderma reesei: physiological function (the oxidative activity of Cel61A displays a synergistic effect capable of boosting endo-1,4-beta-D-glucanase activity from Bacillus amyloliquefaciens, and thereby substrate depolymerization of soy cellulose, by 27%) [Pierce 2017a]; physiological function (the enzyme produces both C1- and 4-oxidized products. The equilibrium between the two reducing end oxidized products, favoring the linear aldonic acid, may increase product inhibition, which would in turn reduce processive substrate turnover. In the case of action at the nonreducing end, oxidation appears to lower affinity with the nonreducing end specific cellulase, reducing product inhibition and potentially promoting processive cellulose turnover) [Vermaas 2015]
Source tissue in Trichoderma reesei: commercial preparation [Pierce 2017a]
Variants in Trichoderma reesei: construction of a C-terminally truncated variant containing 21 residues of the predicted linker domain. The truncated variant exhibits reduced binding to cellulose and about 50% of wild-type activity on cellulose [Hansson 2017]
Crystal structure in Trichoderma reesei: comparative analysis of sequences, solved structures, and homology models from AA9 and AA10 LPMO families.The two LPMO families are highly conserved, structurally they have minimal sequence similarity outside the active site residues [Book 2014]; C-terminally truncated variant containing 21 residues of the predicted linker domain, to 0.95 A resolution. The linker forms an integral part of the catalytic domain structure, covering a hydrophobic patch on the catalytic AA9 module. The oxidized catalytic center contains a Cu(II) coordinated by two His ligands, one of which has a His-brace in which the His-1 terminal amine group also coordinates to a copper. The final equatorial position of the Cu(II) is occupied by a water-derived ligand [Hansson 2017]
Cloning in Trichoderma reesei: expression in Trichoderma reesei [Pierce 2017b]; expression in Hypocrea jecorina [Hansson 2017]
Application in Trichoderma reesei: degradation (cellulose conversion by cellobiohydrolase Cel7A from Trichoderma longibrachiatum alone is enhanced from 46 to 54% by the addition of isoform AA9A. Conversion by a mixture of Cel7A, endoglucanase, and beta-glucosidase is increased from 79 to 87% using pretreated bacterial microcrystalline cellulose with AA9A for 72 h. Individual AA9A molecules exhibit intermittent random movement along, across, and penetrating into the ribbon-like microfibril structure of bacterial microcrystalline cellulose, concomitant with the release of a small amount of oxidized sugars and the splitting of large cellulose ribbons into fibrils with smaller diameters) [Song 2018]; degradation (in combination with endoglucanase and beta-glucosidase, Cel61A shows the ability to release more than 36% of the pretreated soy spent flake glucose) [Pierce 2017b]; analysis (feeding the dissolved reagents into the reaction system during measurements with obtaining a simultaneous response in the oxygen consumption rate allows in situ monitoring the LPMO inhibition and activation by EDTA and Cu2+ ions as well as studying other effects on the enzymatic reaction) [Gusakov 2017]; degradation oxidative activity of Cel61A displays a synergistic effect capable of boosting endoglucanase activity, and thereby substrate depolymerization of soy cellulose, by 27% [Pierce 2017c]
Names used in Trichoderma reesei: AA9 (CAZY auxilliary activity family 9) [Book 2014]; cel61b [Book 2014]; Cel7A [Vermaas 2015]; AA9A [Song 2018]; Cel61a [Song 2018, Pierce 2017b, Gusakov 2017, Pierce 2017c]; LPMO9A [Hansson 2017]

References:
[Frommhagen 2015a] Frommhagen, M; Sforza, S.; Westphal, A.H.; Visser, J.; Hinz, S.W.; Koetsier, M.J.; van Berkel, W.J.; Gruppen, H.; Kabel, M.A. Discovery of the combined oxidative cleavage of plant xylan and cellulose by a new fungal polysaccharide monooxygenase (2015), Biotechnol. Biofuels, 17, 101.
[Borisova 2015] Borisova, A.S.; Isaksen, T.; Dimarogona, M.; Kognole; A.A.; Mathiesen, G.; Varnai, A.; Rohr, A.K.; Payne, C.M.; Sorlie, M.; Sandgren, M.; Eijsink, V.G. Structural and functional characterization of a lytic polysaccharide monooxygenase with broad substrate specificity (2015), J. Biol. Chem., 290, 22955-22969.
[Phillips 2011] Phillips, C.; Beeson, W.; Cate, J.; Marletta, M. Cellobiose dehydrogenase and a copper-dependent polysaccharide monooxygenase potentiate cellulose degradation by Neurospora crassa (2011), ACS Chem. Biol., 6, 1399-1406.
[ODell 2017] ODell, W.B.; Agarwal, P.K.; Meilleur, F. Oxygen activation at the active site of a fungal lytic polysaccharide monooxygenase (2017), Angew. Chem. Int. Ed. Engl., 56, 767-770.
[Book 2014] Book, A.; Yennamalli, R.; Takasuka, T.; Currie, C.; Phillips, G.; Fox, B. Evolution of substrate specificity in bacterial AA10 lytic polysaccharide monooxygenases (2014), Biotechnol. Biofuels, 7, 109.
[Frommhagen 2015b] Frommhagen, M.; Sforza, S.; Westphal, A.; Visser, J.; Hinz, S.; Koetsier, M.; Van Berkel, W.; Gruppen, H.; Kabel, M. Discovery of the combined oxidative cleavage of plant xylan and cellulose by a new fungal polysaccharide monooxygenase (2015), Biotechnol. Biofuels, 8, 101.
[Frommhagen 2016] Frommhagen, M.; Koetsier, M.J.; Westphal, A.H.; Visser, J.; Hinz, S.W.; Vincken, J.P.; van Berkel, W.J.; Kabel, M.A.; Gruppen, H. Lytic polysaccharide monooxygenases from Myceliophthora thermophila C1 differ in substrate preference and reducing agent specificity (2016), Biotechnol. Biofuels, 9, 186.
[Selig 2015] Selig, M.; Vuong, T.; Gudmundsson, M.; Forsberg, Z.; Westereng, B.; Felby, C.; Master, E. Modified cellobiohydrolase-cellulose interactions following treatment with lytic polysaccharide monooxygenase CelS2 (ScLPMO10C) observed by QCM-D (2015), Cellulose, 22, 2263-2270.
[Pierce 2017a] Pierce, B.C.; Agger, J.W.; Wichmann, J.; Meyer, A.S. Oxidative cleavage and hydrolytic boosting of cellulose in soybean spent flakes by Trichoderma reesei Cel61A lytic polysaccharide monooxygenase (2017), Enzyme Microb. Technol., 98, 58-66.
[Eibinger 2014] Eibinger, M.; Ganner, T.; Bubner, P.; Rosker, S.; Kracher, D.; Haltrich, D.; Ludwig, R.; Plank, H.; Nidetzky, B. Cellulose surface degradation by a lytic polysaccharide monooxygenase and its effect on cellulase hydrolytic efficiency (2014), J. Biol. Chem., 289, 35929-35938.
[Vermaas 2015] Vermaas, J.V.; Crowley, M.F.; Beckham, G.T.; Payne, C.M. Effects of lytic polysaccharide monooxygenase oxidation on cellulose structure and binding of oxidized cellulose oligomers to cellulases (2015), J. Phys. Chem. B, 119, 6129-6143.
[Forsberg 2014] Forsberg, Z.; Mackenzie, A.; Sorlie, M.; Rohr, A.; Helland, R.; Arvai, A.; Vaaje-Kolstad, G.; Eijsink, V. Structural and functional characterization of a conserved pair of bacterial cellulose-oxidizing lytic polysaccharide monooxygenases (2014), Proc. Natl. Acad. Sci. USA, 111, 8446-8451.
[Tanghe 2017a] Tanghe, M.; Danneels, B.; Last, M.; Beerens, K.; Stals, I.; Desmet, T. Disulfide bridges as essential elements for the thermostability of lytic polysaccharide monooxygenase LPMO10C from Streptomyces coelicolor (2017), Protein Eng. Des. Sel., 30, 401-408.
[Li 2012] Li, X.; Beeson IV, W.; Phillips, C.; Marletta, M.; Cate, J. Structural basis for substrate targeting and catalysis by fungal polysaccharide monooxygenases (2012), Structure, 20, 1051-1061.
[Frommhagen 2018] Frommhagen, M.; Westphal, A.; Hilgers, R.; Koetsier, M.; Hinz, S.; Visser, J.; Gruppen, H.; van Berkel, W.; Kabel, M. Quantification of the catalytic performance of C1-cellulose-specific lytic polysaccharide monooxygenases (2018), Appl. Microbiol. Biotechnol., 102, 1281-1295 .
[Courtade 2017a] Courtade, G.; Forsberg, Z.; Vaaje-Kolstad, G.; Eijsink, V.; Aachmann, F. Chemical shift assignments for the apo-form of the catalytic domain, the linker region, and the carbohydrate-binding domain of the cellulose-active lytic polysaccharide monooxygenase ScLPMO10C (2017), Biomol. NMR Assign., 11, 257-264 .
[Song 2018] Song, B.; Li, B.; Wang, X.; Shen, W.; Park, S.; Collings, C.; Feng, A.; Smith, S.; Walton, J.; Ding, S. Real-time imaging reveals that lytic polysaccharide monooxygenase promotes cellulase activity by increasing cellulose accessibility (2018), Biotechnol. Biofuels, 11, 41 .
[Breslmayr 2018] Breslmayr, E.; Hanzek, M.; Hanrahan, A.; Leitner, C.; Kittl, R.; Santek, B.; Oostenbrink, C.; Ludwig, R. A fast and sensitive activity assay for lytic polysaccharide monooxygenase (2018), Biotechnol. Biofuels, 11, 79 .
[Pierce 2017b] Pierce, B.; Agger, J.; Zhang, Z.; Wichmann, J.; Meyer, A. A comparative study on the activity of fungal lytic polysaccharide monooxygenases for the depolymerization of cellulose in soybean spent flakes (2017), Carbohydr. Res., 449, 85-94 .
[Gusakov 2017] Gusakov, A.; Bulakhov, A.; Demin, I.; Sinitsyn, A. Monitoring of reactions catalyzed by lytic polysaccharide monooxygenases using highly-sensitive fluorimetric assay of the oxygen consumption rate (2017), Carbohydr. Res., 452, 156-161 .
[Haske-Cornelius 2017] Haske-Cornelius, O.; Pellis, A.; Tegl, G.; Wurz, S.; Saake, B.; Ludwig, R.; Sebastian, A.; Nyanhongo, G.; Guebitz, G. Enzymatic systems for cellulose acetate degradation (2017), Catalysts, 7, 187 .
[Pierce 2017c] Pierce, B.; Agger, J.; Wichmann, J.; Meyer, A. Oxidative cleavage and hydrolytic boosting of cellulose in soybean spent flakes by Trichoderma reesei Cel61A lytic polysaccharide monooxygenase (2017), Enzyme Microb. Technol., 98, 58-66 .
[Hansson 2017] Hansson, H.; Karkehabadi, S.; Mikkelsen, N.; Douglas, N.; Kim, S.; Lam, A.; Kaper, T.; Kelemen, B.; Meier, K.; Jones, S.; Solomon, E.; Sandgren, M. High-resolution structure of a lytic polysaccharide monooxygenase from Hypocrea jecorina reveals a predicted linker as an integral part of the catalytic domain (2017), J. Biol. Chem., 292, 19099-19109 .
[Forsberg 2018] Forsberg, Z.; Bissaro, B.; Gullesen, J.; Dalhus, B.; Vaaje-Kolstad, G.; Eijsink, V.G.H. Structural determinants of bacterial lytic polysaccharide monooxygenase functionality (2018), J. Biol. Chem., 293, 1397-1412 .
[Kracher 2018] Kracher, D.; Andlar, M.; Furtmueller, P.; Ludwig, R. Active-site copper reduction promotes substrate binding of fungal lytic polysaccharide monooxygenase and reduces stability (2018), J. Biol. Chem., 293, 1676-1687 .
[Eibinger 2017] Eibinger, M.; Sattelkow, J.; Ganner, T.; Plank, H.; Nidetzky, B. Single-molecule study of oxidative enzymatic deconstruction of cellulose (2017), Nat. Commun., 8, 894 .
[Tanghe 2017b] Tanghe, M.; Danneels, B.; Last, M.; Beerens, K.; Stals, I.; Desmet, T. Disulfide bridges as essential elements for the thermostability of lytic polysaccharide monooxygenase LPMO10C from Streptomyces coelicolor (2017), Protein Eng. Des. Sel., 30, 401-408 .